# nitronate monooxygenase (PA4202)

Organism: Pseudomonas aeruginosa PAO1
Location: Cytoplasmic
General function: oxidation-reduction process
Specific function: catalytic activity, nitronate monooxygenase activity